maltose O-acetyltransferase
KEGG ortholog K00661
Symbol: maa
EC: 2.3.1.79

## Functional classification
- KEGG Orthology (KO) > Not Included in Pathway or Brite > Unclassified: metabolism > Enzymes with EC numbers
- Enzymes > 2. Transferases > 2.3  Acyltransferases > 2.3.1  Transferring groups other than aminoacyl groups > 2.3.1.79  maltose O-acetyltransferase

## Genes in model organisms
- Escherichia coli K-12 MG1655: maa
- Bacillus subtilis subsp. subtilis 168: maa

## Cross-references
- COG: COG0110
- GO: 0008925

## References
- Brand B and Boos W. Maltose transacetylase of Escherichia coli. Mapping and cloning of its structural, gene, mac, and characterization of the enzyme as a dimer of identical polypeptides with a molecular weight of 20,000. J Biol Chem 266:14113-8 (1991) PMID:1856235
